# TSHR
Type: protein
Organism: Homo sapiens
Identifier: P16473
Protein name: Thyrotropin receptor

Curated causal relations that act on it:
1. CGA (Glycoprotein hormones alpha chain) up-regulates TSHR by binding.
  Evidence (PMID 12045258; Homo sapiens): Human thyrotropin (tsh), follitropin (fsh), lutropin (lh), and chorionic gonadotropin (cg) are members of the glycoprotein hormone family derived from heterodimerization of a common ? Subunit with hormone-specific ? Subunits. These hormones were originally purified from the anterior pituitary (tsh, lh, and fsh) and placenta (human cg) and shown to activate specific g protein_coupled receptors in the thyroid (tsh receptor) and gonads (lh and fsh receptors), respectively
2. GPHA2 (Glycoprotein hormone alpha-2) up-regulates TSHR by binding.
  Evidence (PMID 12045258; Homo sapiens): Recombinant a2/b5 heterodimeric glycoproteins, purified using cation exchange and size fractionation chromatography, activated human tsh receptors, but not lh and fsh receptors, and showed high affinity to tsh receptors in a radioligand receptor assay
3. TSH (complex: CGA, TSHB) up-regulates the activity of TSHR by binding.
  Evidence (PMID 25905363; Homo sapiens, thyroid gland): The thyroid-stimulating hormone (TSH) receptor (TSHR) is a member of the glycoprotein hormone receptors (GPHRs), a sub-group of class A G protein-coupled receptors (GPCRs). TSHR and its ligand thyrotropin are of essential importance for growth and function of the thyroid gland.
4. TSHB (Thyrotropin subunit beta) up-regulates TSHR by binding.
  Evidence (PMID 12045258; Homo sapiens): Two novel human glycoprotein hormonelike genes, alpha2 (a2) and beta5 (b5), recently have been identified. Using a yeast two-hybrid assay, the two subunits were found as potential heterodimerization partners.